Pantothenate and CoA biosynthesis in Escherichia coli
Subsystem of Escherichia coli str. B substr. BL21(DE3) (BioModels MODEL2408040002), a genome-scale metabolic model of Escherichia coli. It holds 11 reactions and 12 genes.
The model assigns no subsystems; reactions are grouped by the KEGG pathway of their KEGG reaction, so a group may be only a fragment of its pathway.

- 2-Oxoglutarate + L-Valine <-> 3-Methyl-2-oxobutanoate + L-Glutamate in the cytosol. Valine transaminase (EC 2.6.1.42, 2.6.1.6), encoded by ilvE [ECD_03648].
- 3-Methyl-2-oxobutanoate + H2O + 5,10-Methylenetetrahydrofolate -> 2-Dehydropantoate + 5,6,7,8-Tetrahydrofolate in the cytosol. 3-methyl-2-oxobutanoate hydroxymethyltransferase (EC 2.1.2.11), encoded by panB [ECD_00133].
- 2-Dehydropantoate + H+ + NADPH -> NADP+ + (R)-Pantoate in the cytosol. 2-dehydropantoate 2-reductase (EC 1.1.1.169), encoded by panE [ECD_00373] or ilvC [ECD_03652].
- Beta-Alanine + ATP + (R)-Pantoate -> AMP + H+ + (R)-Pantothenate + Diphosphate in the cytosol. Pantothenate synthase (EC 6.3.2.1), encoded by panC [ECD_00132].
- ATP + (R)-Pantothenate -> D-4'-Phosphopantothenate + ADP + H+ in the cytosol. Pantothenate kinase (EC 2.7.1.33), encoded by coaA [ECD_03855].
- D-4'-Phosphopantothenate + CTP + L-Cysteine -> N-((R)-4-Phosphopantothenoyl)-L-cysteine + CMP + H+ + Diphosphate in the cytosol. Phosphopantothenate-cysteine ligase (EC 6.3.2.5), encoded by dfp [ECD_03496].
- N-((R)-4-Phosphopantothenoyl)-L-cysteine + H+ -> CO2 + Pantetheine 4'-phosphate in the cytosol. Phosphopantothenoylcysteine decarboxylase (EC 4.1.1.36), encoded by dfp [ECD_03496].
- ATP + H+ + Pantetheine 4'-phosphate -> Dephospho-CoA + Diphosphate in the cytosol. Pantetheine-phosphate adenylyltransferase (EC 2.7.7.3), encoded by coaD [ECD_03491].
- ATP + Dephospho-CoA -> ADP + CoA + H+ in the cytosol. Dephospho-CoA kinase (EC 2.7.1.24), encoded by coaE [ECD_00103].
- L-Aspartate + H+ -> Beta-Alanine + CO2 in the cytosol. Aspartate 1-decarboxylase (EC 4.1.1.11, 4.1.1.15), encoded by panD [ECD_00130].
- 5,6-dihydrouracil + NAD+ <-> H+ + NADH + Uracil in the cytosol. Dihydrouracil dehydrogenase (NAD) (EC 1.3.1.1), encoded by preA [ECD_02076] and preT [ECD_02075].

Genes: ilvE, dfp, coaD, coaA, coaE, panD, panB, panE, ilvC, panC, preA, preT